Complex: YAP-cMYC complex
Species: Homo sapiens
Database: CORUM
Description: The G protein-coupled receptor S1PR3 contributes to the formation of the cMYC-YAP complex which enhances the transcription of the glycolysis enzyme PGAM1.
Synonyms: cMYC-YAP complex
Functions: glycolytic process; DNA-templated transcription
Cell line: osteosarcoma cells (MNNG-HOS and U-2OS)
Purification: coimmunoprecipitation
Reference: PMID 30587459

Subunits (2):
- MYC (MYC proto-oncogene, bHLH transcription factor): Myc proto-oncogene protein
- YAP1 (Yes1 associated transcriptional regulator): Transcriptional coactivator YAP1
